BRCA1-associated RING domain protein 1
KEGG ortholog K10683
Symbol: BARD1

[Pathways]
- Homologous recombination (map03440)

[Diseases]
- Breast cancer (H00031)

[Functional classification]
- KEGG Orthology (KO) > Brite Hierarchies > Protein families: genetic information processing > Messenger RNA biogenesis
- KEGG Orthology (KO) > Brite Hierarchies > Protein families: genetic information processing > Ubiquitin system
- KEGG Orthology (KO) > Brite Hierarchies > Protein families: genetic information processing > Chromosome and associated proteins
- KEGG Orthology (KO) > Brite Hierarchies > Protein families: genetic information processing > DNA repair and recombination proteins
- Messenger RNA biogenesis > Eukaryotic type > mRNA processing factors > 3' end processing > Negative regulators of mRNA 3' end processing
- Ubiquitin system > Ubiquitin ligases (E3) > Multi subunit type E3 > BRCC complex
- Chromosome and associated proteins > Eukaryotic type > Centrosome formation proteins > Centrosome duplication proteins > Regulators of centriole replication
- DNA repair and recombination proteins > Eukaryotic type > DSBR (double strand breaks repair) > HR (homologous recombination) > BRCA1-core complex

[Genes in model organisms]
- Homo sapiens (human): BARD1
- Mus musculus (house mouse): Bard1
- Caenorhabditis elegans (nematode): brd-1
- Arabidopsis thaliana (thale cress): BARD1, BRCA1
- Rattus norvegicus (rat): Bard1
- Danio rerio (zebrafish): bard1
- Oryza sativa japonica (Japanese rice): 107276010, 4336384, 4339293

[References]
- Kleiman FE et al. BRCA1/BARD1 inhibition of mRNA 3' processing involves targeted degradation of RNA polymerase II. Genes Dev 19:1227-37 (2005) doi:10.1101/gad.1309505
- Kleiman FE and Manley JL. Functional interaction of BRCA1-associated BARD1 with polyadenylation factor CstF-50. Science 285:1576-9 (1999) doi:10.1126/science.285.5433.1576
